Selenocysteinyl-tRNA(Sec) biosynthesis in Anaplasma marginale (strain St. Maries)

Class: Aminoacyl-tRNA biosynthesis

Sub-pathway: L-seryl-tRNA(Sec) from L-serine and tRNA(Sec)
Step 1 of 1: Serine--tRNA ligase, gene serS (AM759), UniProt Q5PAH7, EC 6.1.1.11
  tRNA(Ser) + L-serine + ATP = L-seryl-tRNA(Ser) + AMP + diphosphate + H(+) [RHEA:12292]
  tRNA(Sec) + L-serine + ATP = L-seryl-tRNA(Sec) + AMP + diphosphate + H(+) [RHEA:42580]
  Location: Cytoplasm
  Evidence for the pathway: by sequence model
